# Uncharacterized protein yefG (yefG, b2034, UniProt P37749); also called GalF transferase

Organism: Escherichia coli K-12 MG1655
EC: 2.4.1.-
Location: Cytoplasm (Potential)
General function: Involved in lipopolysaccharide-1,6-galactosyltransferas
Specific function: May be a glycosyltransferase involved in the transfer of UDP-GalF to the lipopolysaccharide

## Metabolites
Galactofuranosyl-glucosyl-O-acetyl-rhamanosyl-N-acetylglucosamyl-undecaprenyl diphosphate; Glucosyl-O-acetyl-rhamanosyl-N-acetylglucosamyl-undecaprenyl diphosphate; Hydrogen ion; UDP-D-Galacto-1,4-furanose; Uridine 5'-diphosphate

## References
PMID 9278503, PMID 16738553, PMID 9097040, PMID 7517391, PMID 7517390